# AT1G59171, Inositol-pentakisphosphate 2-kinase-like protein (Arabidopsis thaliana)

Lipid-related gene in the LIPID MAPS Proteome Database (LMP010512). Gene ID 842233. UniProt B3H7H2, Q94HW4.

Synonyms: T4M14.6; T4M14_6
GO function: ATP binding (IEA); inositol pentakisphosphate 2-kinase activity (IEA)
Domains: Inositol-pentakisphosphate 2-kinase